seryl-leucyl-isoleucyl-glycyl--arginyl-leucinamide
Mus musculus, Comparative Toxicogenomics Database, MeSH C112356

Seryl-leucyl-isoleucyl-glycyl--arginyl-leucinamide results in increased activity of protein:
- F2rl1 (PMID 15037813)

Interactions in context:
- seryl-leucyl-isoleucyl-glycyl--arginyl-leucinamide inhibits the reaction [Trinitrobenzenesulfonic Acid results in increased expression of CD44 protein] (PMID 11717450)
- seryl-leucyl-isoleucyl-glycyl--arginyl-leucinamide inhibits the reaction [Trinitrobenzenesulfonic Acid results in increased expression of IFNG mRNA] (PMID 11717450)
- seryl-leucyl-isoleucyl-glycyl--arginyl-leucinamide inhibits the reaction [Trinitrobenzenesulfonic Acid results in increased expression of IL10 mRNA] (PMID 11717450)
- seryl-leucyl-isoleucyl-glycyl--arginyl-leucinamide inhibits the reaction [Trinitrobenzenesulfonic Acid results in increased expression of IL2 mRNA] (PMID 11717450)
- seryl-leucyl-isoleucyl-glycyl--arginyl-leucinamide inhibits the reaction [Trinitrobenzenesulfonic Acid results in increased expression of NOS2 mRNA] (PMID 11717450)
- seryl-leucyl-isoleucyl-glycyl--arginyl-leucinamide inhibits the reaction [Trinitrobenzenesulfonic Acid results in increased expression of PTGS2 mRNA] (PMID 11717450)
- seryl-leucyl-isoleucyl-glycyl--arginyl-leucinamide inhibits the reaction [Trinitrobenzenesulfonic Acid results in increased expression of TNF mRNA] (PMID 11717450)
